L-arginine biosynthesis in Oryza sativa subsp. indica (Rice)

Class: Amino-acid biosynthesis

Sub-pathway: L-ornithine and N-acetyl-L-glutamate from L-glutamate and N(2)-acetyl-L-ornithine (cyclic)
Step 1 of 1: Arginine biosynthesis bifunctional protein ArgJ, chloroplastic, gene OsI_11009, UniProt B8AL33, EC 2.3.1.35, 2.3.1.1
  N(2)-acetyl-L-ornithine + L-glutamate = N-acetyl-L-glutamate + L-ornithine [RHEA:15349]
  L-glutamate + acetyl-CoA = N-acetyl-L-glutamate + CoA + H(+) [RHEA:24292]
  Location: Plastid, chloroplast
  Function: Catalyzes two activities which are involved in the cyclic version of arginine biosynthesis: the synthesis of acetylglutamate from glutamate and acetyl-CoA, and of ornithine by transacetylation between acetylornithine and glutamate.
  Evidence for the pathway: by sequence model

Sub-pathway: N(2)-acetyl-L-ornithine from L-glutamate
Step 1 of 4: Arginine biosynthesis bifunctional protein ArgJ, chloroplastic, gene OsI_11009, UniProt B8AL33, EC 2.3.1.35, 2.3.1.1
  N(2)-acetyl-L-ornithine + L-glutamate = N-acetyl-L-glutamate + L-ornithine [RHEA:15349]
  L-glutamate + acetyl-CoA = N-acetyl-L-glutamate + CoA + H(+) [RHEA:24292]
  Location: Plastid, chloroplast
  Evidence for the pathway: by sequence model
